Pathway figure: Diphthamide synthesis and ADP-ribosylation
Paper: Cell Death Signaling Pathway Induced by Cholix Toxin, a Cytotoxin and eEF2 ADP-Ribosyltransferase Produced by Vibrio cholerae. Kohei Ogura, et al. Toxins (Basel). 2021 Jan;13(1):12. PMC7824611, F4
Possible Homo sapiens genes, matched automatically to the figure's text: EEF2, DPH1, DPH2, DPH3, DPH5

Caption: Diphthamide synthesis and ADP-ribosylation. His715 in mammalian (His699 in Saccharomyces cerevisiae) eEF2 is modified to diphthine by Dph family proteins (Dph1–5) followed by an amidation step using ATP and ammonia, presumably by Dph6 (in Saccharomyces cerevisiae) []. Diphtheria toxin, Pseudomonas exotoxin, Aeromonas exotoxin, and Cholix toxin ADP-ribosylate the diphthamide using NAD+ as an ADP-ribose donor. Marvin ChemAxon was used for drawing the formulas (https://www.chemaxon.com).
